EC 1.1.1.22: UDP-glucose 6-dehydrogenase (BRENDA) (part 2 of 6)
Reaction: UDP-alpha-D-glucose + 2 NAD+ + H2O = UDP-alpha-D-glucuronate + 2 NADH + 2 H+

Substrates and products:
- 3-pyridinealdehyde adenine dinucleotide; Escherichia coli [Schiller 1973]
- cosubstrates which can replace NAD+: 3-acetylpyridine adenine dinucleotide; Escherichia coli, Papiliotrema laurentii, Bos taurus [Schiller 1973, Ankel 1966, Strominger 1957]
- deamino adenine dinucleotide; Escherichia coli, Bos taurus [Schiller 1973, Strominger 1957]
- enzyme displays hysteresis, observed as a lag in progress curves, and is sensitive to product inhibition during the lag. The inhibition results in a systematic decrease in steady-state velocity and makes the lag appear to have a second-order dependence on enzyme concentration.The lag is in fact due to a substrate and cofactor-induced isomerization of the enzyme. The cofactor binds to the enzyme:substrate complex with negative cooperativity, suggesting that the isomerization may be related to the formation of an asymmetric enzyme complex; Homo sapiens [Kadirvelraj 2013]
- expression of Ugd(BCAL2946) is 5.4- and 135fold greater than that of Ugd(BCAM0855) and Ugd(BCAM2034), respectively. Combined activity of Ugd(BCAL2946) and Ugd(BCAM0855) is essential for the survival of Burkholderia cenocepacia but only the most highly expressed ugd gene, Ugd(BCAL2946), is required for polymyxin B resistance. UDP-galactose, UDP-acetylglucosamine and GDP-mannose are not substrates; Burkholderia cenocepacia J2315 [Loutet 2009]
- expression of Ugd(BCAL2946) is 5.4- and 135fold greater than that of Ugd(BCAM0855) and Ugd(BCAM2034), respectively. Combined activity of Ugd(BCAL2946) and Ugd(BCAM0855) is essential for the survival of Burkholderia cenocepacia. UDP-galactose, UDP-acetylglucosamine and GDP-mannose are not substrates; Burkholderia cenocepacia J2315 [Loutet 2009]
- importance of both UDPDH and mshA gene expression for successful light organ colonization in the sepiolid squid Euprymna tasmanica; Aliivibrio fischeri [Ariyakumar 2009]
- nicotinamide hypoxanthine dinucleotide; Rattus norvegicus [Molz 1971]
- no activity with ADP-glucose; Escherichia coli [Schiller 1973]
- no activity with GTP-glucose; Escherichia coli [Schiller 1973]
- no activity with alpha-D-glucose-1-phosphate; Bos taurus [Strominger 1957]
- no activity with ethyl alcohol; Bos taurus [Strominger 1957]
- no activity with glucose; Bos taurus [Strominger 1957]
- no activity with guanosine diphosphomannose; Bos taurus [Strominger 1957]
- no activity with uridine diphosphoacetylgalactosamine; Bos taurus [Strominger 1957]
- no activity with uridine diphosphoacetylglucosamine; Bos taurus [Strominger 1957]
- no amide products are found in the presence of added amines. The addition of either ethanolamine, ethanolamine phosphate, serinol, or serinol phosphate has no measurable effect on the catalytic properties; Campylobacter jejuni subsp. jejuni, Campylobacter jejuni subsp. jejuni ATCC 700819 [Riegert 2021]
- no reaction with 3-formylpyridine adenine dinucleotide; Papiliotrema laurentii [Ankel 1966]
- no reaction with 3-propionylpyridine adenine dinucleotide; Papiliotrema laurentii [Ankel 1966]
- no reaction with NADP+; Lilium longiflorum, Bos taurus [Davies 1972, Strominger 1957]
- no reaction with alpha-NAD+; Rattus norvegicus, Papiliotrema laurentii [Molz 1971, Ankel 1966]
- no reaction with deamino-NAD+; Papiliotrema laurentii [Ankel 1966]
- no reaction with ethylnicotinate adenine dinucleotide; Papiliotrema laurentii [Ankel 1966]
- no reaction with: 3-pyridinealdehyde deamino adenosine dinucleotide; Escherichia coli [Schiller 1973]
- no substrate: ADP-glucose; Saccharum spp. [Turner 2002]
- no substrate: ADP-glucose, TDP-glucose; Arabidopsis thaliana [Klinghammer 2007]
- no substrate: UDP-galactose, UDP-N-galactosamin, ADP-glucose, GDP-glucose, GDP-mannose; Glycine max [Hinterberg 2002]
- no substrates: UDP-D-galactose, UTP, 5'-UMP and D-galactose; Capra hircus [Banerjee 2011]
- purified Ugd(BCAM2034) shows no in vitro Ugd activity. Expression of Ugd(BCAL2946) is 5.4- and 135fold greater than that of Ugd(BCAM0855) and Ugd(BCAM2034), respectively. UDP-galactose, UDP-acetylglucosamine and GDP-mannose are not substrates; Burkholderia cenocepacia J2315 [Loutet 2009]
- the enzyme is also not only able to bind RNA but also acts as a ribonuclease. The ribonucleolytic activity occurs independently of the presence of NAD+ and the RNA binding site does not coincide with the NAD+ binding region, kinetics of interaction between UgdG and RNA, overview. The Rossmann structural motifs found in NAD+-dependent dehydrogenases can have a dual function working as a nucleotide cofactor binding domain and as a ribonuclease; Sphingomonas elodea, Sphingomonas elodea ATCC 31461 [Barbas 2013]
- thionicotinamide adenine dinucleotide; Escherichia coli, Papiliotrema laurentii [Schiller 1973, Ankel 1966]
- 3-OH-benzopyrene + NAD+ -> ?; Rattus norvegicus [Reen 1993]
- 5-azido-UDP-glucose + NAD+ -> 5-azido-UDP-glucuronate + NADH + H+; Homo sapiens [Huh 2005a]
- 5-fluorouracil + NAD+ -> ?; Bos taurus [Goldberg 1963]
- 6-azauracil + NAD+ -> ?; Bos taurus [Goldberg 1963]
- CDP-glucose + NAD+ + H2O -> CDP-glucuronate + NADH (17% of the reaction rate with UDP-glucose); Lilium longiflorum [Davies 1972]
- CDP-glucose + NAD+ + H2O -> CDP-glucuronate + NADH (reaction rate is 5.5% of that with UDP-glucose); Escherichia coli [Schiller 1973]
- CTP-glucose + NAD+ => CTP-glucuronate + NADH (8% of activity with UDP-glucose); Saccharum spp. [Turner 2002]
- dTDP-glucose + NAD+ + H2O -> dTDP-glucuronate + NADH (reaction rate is 16.7% of that with UDPglucose); Escherichia coli [Schiller 1973]
- TDP-glucose + NAD+ + H2O -> TDP-glucuronate + NADH (38.5% of the rate with UDP-glucose); Pseudomonas aeruginosa [Hung 2007]
- TDP-glucose + NAD+ + H2O -> TDP-glucuronate + NADH (reaction rate is 17% of that with UDPglucose); Escherichia coli [Schiller 1973]
- TDP-glucose + NAD+ => TDP-glucuronate + NADH (2% of activity with UDP-glucose); Saccharum spp. [Turner 2002]
- UDP-2-deoxy-D-glucose + NAD+ + H2O -> UDP-2-deoxy-D-glucuronate + NADH; Bos taurus [Druzhinina 1975]
- UDP-alpha-D-glucose + 2 NAD+ + H2O -> UDP-alpha-D-glucuronate + 2 NADH + 2 H+; Homo sapiens, Burkholderia cepacia, Streptococcus pyogenes, Streptococcus pyogenes 5448, Capra hircus, Phoma herbarum, Phoma herbarum YS4108, Sphingomonas sanxanigenens, Sphingomonas sanxanigenens NX02, Larix gmelinii, Granulibacter bethesdensis, Caenorhabditis elegans, Campylobacter jejuni subsp. jejuni, Campylobacter jejuni subsp. jejuni ATCC 700819, Akkermansia muciniphila [Sennett 2012, Kadirvelraj 2013, Rocha 2011, Cole 2012, Egger 2012, Banerjee 2011, Zhou 2011, Wu 2015, Li 2017, Wei 2015, Beattie 2019, Beattie 2017, Beattie 2018, Riegert 2021, Wei 2017]
- UDP-alpha-D-glucose + 2 NAD+ + H2O -> UDP-alpha-D-glucuronate + 2 NADH + 2 H+ (while the enzyme is able to process various sugar nucleotides, of those compounds tested, UDP-glucose is by far the preferred substrate of the enzyme); Haloferax volcanii, Haloferax volcanii DSM 3757 [Yurist-Doutsch 2010]
- UDP-alpha-D-glucose + 2 NAD+ + H2O <=> UDP-alpha-D-glucuronate + 2 NADH + 2 H+; Homo sapiens [Huh 2007]
- UDP-alpha-D-mannose + 2 NAD+ + H2O -> UDP-alpha-D-mannuronate + 2 NADH + 2 H+ (while the enzyme is able to process various sugar nucleotides, of those compounds tested, UDP-glucose is by far the preferred substrate of the enzyme); Haloferax volcanii, Haloferax volcanii DSM 3757 [Yurist-Doutsch 2010]
- UDP-D-galactose + 2 NAD+ + H2O -> UDP-alpha-D-galacturonate + 2 NADH + 2 H+ (while the enzyme is able to process various sugar nucleotides, of those compounds tested, UDP-glucose is by far the preferred substrate of the enzyme); Haloferax volcanii, Haloferax volcanii DSM 3757 [Yurist-Doutsch 2010]
- UDP-galactose + NAD+ + H2O -> UDP-galacturonate + NADH (11.9% of the rate with UDP-glucose); Pseudomonas aeruginosa [Hung 2007]
- UDP-galactose + NAD+ + H2O -> UDP-galacturonate + NADH (6.4% of the rate with UDP-glucose); Pseudomonas aeruginosa [Hung 2007]
- UDP-glucose + 2 NAD+ + H2O -> UDP-glucuronate + 2 NADH + 2 H+; Bos taurus, Escherichia coli, Lilium longiflorum, Rattus norvegicus, Papiliotrema laurentii, Gallus gallus, Pisum sativum, Streptococcus pyogenes, Phaseolus vulgaris, Cavia porcellus, Homo sapiens, Glycine max, Caenorhabditis elegans, Zea mays, Xenopus laevis, Sphingomonas elodea, Pseudomonas aeruginosa, Arabidopsis thaliana, Streptococcus equi subsp. zooepidemicus, Streptococcus equi subsp. zooepidemicus FHA0 [Jaenicke 1986, Druzhinina 1975, Schiller 1976, Schiller 1973, Davies 1972, Sivaswami 1972, Molz 1971, Ankel 1966, Goldberg 1963, Neufeld 1965, Campbell 1997, Robertson 1996, Reen 1993, Grubb 1993, Sieberth 1995, Hempel 1994, Stewart 1999, Ge 2004, Sommer 2004, Huh 2004, Hwang 2002, Kaerkoenen 2005, Vigetti 2006, Kaerkoenen 2006, Granja 2007]
- UDP-glucose + 2 NAD+ + H2O -> UDP-glucuronate + 2 NADH + 2 H+; further papers [Easley 2007, Huh 2007, Hung 2007, Klinghammer 2007, Hwang 2008, Sheng 2009]
- UDP-glucose + 2 NAD+ + H2O -> UDP-glucuronate + 2 NADH + 2 H+ (C276 is an active catalytic residue and critically involved in the substrate binding); Homo sapiens [Huh 2005a]
- UDP-glucose + 2 NAD+ + H2O -> UDP-glucuronate + 2 NADH + 2 H+ (NADP+, about 1% of activity of NAD+); Glycine max [Hinterberg 2002]
- UDP-glucose + 2 NAD+ + H2O -> UDP-glucuronate + 2 NADH + 2 H+ (recombinant forms Ugd(BCAL2946) and Ugd(BCAM0855) have similar in vitro Ugd activity); Burkholderia cenocepacia J2315 [Loutet 2009]
- UDP-glucose + 2 NAD+ + H2O -> UDP-glucuronate + 2 NADH + 2 H+ (reversal of reaction cannot be demonstrated); Bos taurus [Strominger 1957]
- UDP-glucose + 2 NAD+ + H2O -> UDP-glucuronate + 2 NADH + 2 H+ (the enzyme has dual specificity with UDP-glucose and ethanol); Nicotiana tabacum [Bindschedler 2005]
- UDP-glucose + 2 NAD+ + H2O => UDP-glucuronate + 2 NADH + 2 H+; Saccharum spp. [Turner 2002]
- UDP-glucose + 3-acetylpyridine adenine dinucleotide + H2O -> UDP-glucuronate + ?; Escherichia coli, Papiliotrema laurentii, Bos taurus [Schiller 1973, Ankel 1966, Strominger 1957]
- UDP-glucose + 3-pyridinealdehyde adenine dinucleotide -> UDP-glucuronate; Escherichia coli [Schiller 1973]
- UDP-glucose + deamino adenine dinucleotide + H2O -> UDP-glucuronate + ?; Escherichia coli, Bos taurus [Schiller 1973, Strominger 1957]
- UDP-glucose + nicotinamide hypoxanthine dinucleotide + H2O -> UDP-glucuronate + ?; Rattus norvegicus [Molz 1971]
- UDP-glucose + thionicotinamide adenine dinucleotide + H2O -> UDP-glucuronate + ?; Escherichia coli, Papiliotrema laurentii [Schiller 1973, Ankel 1966]
- UDP-N-acetylglucosamine + NAD+ + H2O -> ? + NADH (35% of the rate with UDP-glucose); Pseudomonas aeruginosa [Hung 2007]
- UDP-N-acetylglucosamine + NAD+ + H2O -> ? + NADH (6.3% of the rate with UDP-glucose); Pseudomonas aeruginosa [Hung 2007]

Cofactors:
- no activity with NADP+; Granulibacter bethesdensis [Wei 2015]
- no constantly bound chromophoric cofactors, i.e. NAD+, required; Streptococcus pyogenes [Campbell 1997]
- 3-acetylpyridine adenine dinucleotide (can replace NAD+); Escherichia coli, Papiliotrema laurentii, Bos taurus [Schiller 1973, Ankel 1966, Strominger 1957]
- beta-NAD+; Rattus norvegicus [Molz 1971]
- NAD+; Saccharum spp., Streptococcus pyogenes, Homo sapiens, Glycine max, Caenorhabditis elegans, Nicotiana tabacum, Zea mays, Xenopus laevis, Sphingomonas elodea, Burkholderia cepacia, Proteus mirabilis, Pyrobaculum islandicum, Capra hircus, Sphingomonas sanxanigenens, Larix gmelinii, Escherichia coli, Haloferax volcanii, Halobacterium salinarum, Campylobacter jejuni subsp. jejuni [Turner 2002, Ge 2004, Sommer 2004, Huh 2004, Hinterberg 2002, Hwang 2002, Bindschedler 2005, Kaerkoenen 2005, Huh 2005a, Vigetti 2006, Granja 2007, Huh 2007, Rocha 2010, Jiang 2010, Wei 2009, Satomura 2011, Egger 2012, Banerjee 2011, Wu 2015, Barbas 2013, Li 2017, Mainprize 2013, Hyde 2013, Kandiba 2016, Riegert 2021]
- NAD+ (activity with NADP+ is about 20% of that with NAD+); Arabidopsis thaliana [Klinghammer 2007]
- NAD+ (cofactor binding triggers the formation of the 32 symmetry enzyme hexamer, which is the catalytically relevant state); Homo sapiens [Sennett 2012]
- NAD+ (specific for); Lilium longiflorum, Granulibacter bethesdensis [Davies 1972, Wei 2015]
- NADH; Nicotiana tabacum, Sphingomonas elodea, Homo sapiens [Bindschedler 2005, Granja 2007, Huh 2007]
- NADP+ (about 5-12% of the activity with NAD+); Capra hircus [Banerjee 2011]
- NADP+ (activity with NADP+ is about 20% of that with NAD+); Arabidopsis thaliana [Klinghammer 2007]

Metals and ions:
- no metal ion requirement; Rattus norvegicus, Bos taurus [Sivaswami 1972, Hempel 1994]
- NaCl (AglM is active in 2-4 M NaCl); Haloferax volcanii [Kandiba 2016]
- NaCl (is able to function in a variety of salt concentrations, enzymatic activity improves as salinity decreases. At 4 M NaCl concentration the enzyme was able to produce 870 nM NADH, while at 0.5 M NaCl, over 1.5 mM NADH is produced); Haloferax volcanii [Yurist-Doutsch 2010]

Activators (+):
- fetal calf serum stimulates enzyme activity; Homo sapiens [Grubb 1993]
- the enzyme shows a mechanism of activation that is NTP-dependent, poor activation by UDP-alpha-D-glucose. The inclusion of MgCl2 in the reaction buffer reverses the NTP-dependent activation of UgdK-12, in a concentration-dependent manner. This is not specific to Mg2+ as a similar effect is found for other divalent cations, including Ca2+, Mn2+, Zn2+, and Ni2+. Monovalent cations do not affect UgdK-12 activity. Chelating the divalent cation with EDTA or EGTA restores the NTP-dependent activation of UgdK-12; Escherichia coli [Mainprize 2013]
- 17beta-estradiol (upregulation of UDP-glucose dehydrogenase at mRNA, protein and activity level in articular chondrocyte); Oryctolagus cuniculus [Maneix 2008]
- 3-pyridinealdehyde adenine dinucleotide (can replace NAD+); Escherichia coli [Schiller 1973]
- ADP (slight activation); Escherichia coli [Mainprize 2013]
- AMPPNP; Escherichia coli [Mainprize 2013]
- ATP; Escherichia coli [Mainprize 2013]
- ATP (highly activating); Escherichia coli [Mainprize 2013]
- dATP (highly activating); Escherichia coli [Mainprize 2013]
- Deamino adenine dinucleotide (can replace NAD+); Escherichia coli, Bos taurus [Schiller 1973, Strominger 1957]
- diphosphate; Escherichia coli [Mainprize 2013]
- lactose (UDP-GlcDH activities in extracts of Lactococcus lactis strain NFHA01 induced with both 0.5% and 2% lactose are significantly higher than that of the same strain without induction. UDP-GlcDH activity of NFHA01 induced with 2% lactose is about 110% higher than that of 0.5% lactose induction); Streptococcus equi subsp. zooepidemicus [Sheng 2009]
- nicotinamide hypoxanthine dinucleotide (can replace NAD+); Rattus norvegicus [Molz 1971]
- nisin (induces the expression of szHasA together with szHasB); Streptococcus equi subsp. zooepidemicus [Sheng 2009]
- TGF-beta (enhances enzyme activity in articular chondrocyte); Oryctolagus cuniculus [Maneix 2008]
- Thionicotinamide adenine dinucleotide (can replace NAD+); Escherichia coli, Papiliotrema laurentii [Schiller 1973, Ankel 1966]
- UDP (slight activation); Escherichia coli [Mainprize 2013]
- UTP (best activating nucleotide triphosphate); Escherichia coli [Mainprize 2013]

Inhibitors (-):
- enzyme is active in the absence of metal ions; Akkermansia muciniphila [Wei 2017]
- in the presence of 0.12 mM 5-azido-UDP-glucose, 89% of the enzyme activity is lost after 5 min of photolabeling. When the enzyme is photolyzed in presence of 1 mM UDP-glucose, 11% of the enzyme activity is lost. 5-azido-UDP-glucose is photoinserting into a UDP-glucose-binding site on the human enzyme in a specific manner. Uracil, uridine, and glucose have a poor protective effect on the labeling, while UDP and UDP-glucose strongly inhibit photoinsertion; Homo sapiens [Huh 2005a]
- inhibition of human UDP-glucose dehydrogenase expression using siRNA expression vector in breast cancer cells; Homo sapiens [Huh 2005b]
- no substrate inhibition, K+ is not inhibitory up to 500 mM, not inhibitory: dimethyldicarbonate, EDTA; Glycine max [Hinterberg 2002]
- the enzyme from serotype K30 is not inhibited by NAD+, in contrast to Escherichia coli K-12; Escherichia coli [Mainprize 2013]
- ADP; Papiliotrema laurentii [Ankel 1966]
- AMP; Papiliotrema laurentii [Ankel 1966]
- Ca2+ (84% residual activity at 1 mM); Pseudomonas aeruginosa [Hung 2007]
- EDTA (83% residual activity at 1 mM); Pseudomonas aeruginosa [Hung 2007]
- gallic acid (is a non-competitive inhibitor with respect to UDP-glucose and NAD+. It decreases specific activities of UGDH, but does not affect UGDH protein expression, thus UGDH activity is inhibited by polyphenols at the post-translational level. Gallic acid exerts strong antiproliferative activity in breast cancer cells. Heat inactivation of UGDH is accelerated to a greater degree by quercetin than by gallic acid. In the presence of gallic acid, the activity remaining after 30 min is 55% that of control); Homo sapiens [Hwang 2008]
- Mn2+ (84% residual activity at 1 mM); Pseudomonas aeruginosa [Hung 2007]
- NaCl (VNG1048G loses much of its activity when salinity drops below 3 M NaCl); Halobacterium salinarum [Kandiba 2016]
- NAD+ (substrate inhibition, reversible by the addition of a nucleotide triphosphate, e.g. ATP, in the absence of kinase. Mutations in a previously identified UDP-glucuronic acid allosteric binding site decrease the binding affinity of the nucleotide triphosphate); Escherichia coli [Mainprize 2013]
- NADH; Escherichia coli, Rattus norvegicus [Schiller 1973, Molz 1971]
- NADH (0.05 mM, partial inhibition); Capra hircus [Banerjee 2011]
- NADH (0.1 mM, presence of 0.1 mM NAD+, 44% inhibition, presence of 0.5 mM NAD+, 6% inhibition); Glycine max [Hinterberg 2002]
- NADH (product inhibition, 26% residual activity at 0.05 mM; product inhibition, 70% residual activity at 0.05 mM); Pseudomonas aeruginosa [Hung 2007]
- NH2OH (deactivation); Rattus norvegicus [Molz 1971]
- p-chloromercuribenzoate; Glycine max [Stewart 1999]
- p-chloromercuribenzoate (0.001 mM, 66% inhibition); Glycine max [Hinterberg 2002]
- phycocyanin (mixed-type inhibitor with respect to both UDP-glucose and NAD+); Homo sapiens [Scoglio 2016]
- phycocyanobilin (competitive with respect to UDP-glucose and non-competitive with respect to NAD+. Phycocyanobilin is also effective in reducing the colony formation capacity of PC-3 prostate cancer cells and FTC-133 thyroid cancer cells); Homo sapiens [Scoglio 2016]
- piperine (non-competitive, reversible, non-pH-dependent, 90% inhibition at concentration 0.05 mM and 10% inhibition at concentration 0.01 mM); Rattus norvegicus [Reen 1993]
- piperine (stronger inhibition with intestinal cell enzyme than with rat liver enzyme); Cavia porcellus [Reen 1993]
- quercetin (shows a competitive inhibition and a mixed-type inhibition with respect to UDP-glucose and NAD+, decreases specific activities of UGDH, but does not affect UGDH protein expression, thus UGDH activity is inhibited by polyphenols at the post-translational level. Quercetin exerts strong antiproliferative activity in breast cancer cells. Heat inactivation of UGDH is accelerated to a greater degree by quercetin than by gallic acid. In the presence of quercetin, the activity remaining after 30 min is 20% that of control); Homo sapiens [Hwang 2008]
- SDS (strong inhibition); Granulibacter bethesdensis [Wei 2015]
- thiol group modifying reagents; Streptococcus pyogenes [Campbell 1997]
- UDP (0.5 mM, partial inhibition); Capra hircus [Banerjee 2011]
- UDP-alpha-D-glucuronate (0.05 mM, partial inhibition); Capra hircus [Banerjee 2011]
- UDP-alpha-D-glucuronate (slight product inhibition); Escherichia coli [Mainprize 2013]
- UDP-alpha-D-xylose (competitive. The DELTA132 deletion mutant and the UDP-alpha-D-xylose-inhibited structures have similar hexamer-building interfaces, suggesting that the hinge-bending motion represents a path for the allosteric transition between the different hexameric states); Homo sapiens [Sennett 2011]
- UDP-D-galactose (slight); Lilium longiflorum [Davies 1972]
- UDP-D-xylose; Bos taurus, Gallus gallus, Pisum sativum, Phaseolus vulgaris, Homo sapiens [Neufeld 1965, Robertson 1996, Grubb 1993]
- UDP-D-xylose (competitive with UDPglucose); Streptococcus pyogenes, Glycine max [Campbell 1997, Stewart 1999]
- UDP-galactose (0.5 mM, partial inhibition); Capra hircus [Banerjee 2011]
- UDP-glucuronate (competitive); Saccharum spp. [Turner 2002]
- UDP-glucuronic acid (product inhibition, 44% residual activity at 1 mM; product inhibition, 79% residual activity at 1 mM); Pseudomonas aeruginosa [Hung 2007]
- UDP-xylose; Arabidopsis thaliana, Caenorhabditis elegans [Klinghammer 2007, Beattie 2019]
- UDP-xylose (0.05 mM, partial inhibition); Capra hircus [Banerjee 2011]
- UDP-xylose (a potent UGDH inhibitor); Homo sapiens [Hyde 2013]
- UDP-xylose (allosteric feedback inhibitor, reduces significantly the activity of the enzyme); Granulibacter bethesdensis [Wei 2015]
- UDP-xylose (competitive); Saccharum spp. [Turner 2002]
- UDParabinose; Papiliotrema laurentii [Ankel 1966]
- UDPgalacturonic acid; Lilium longiflorum [Davies 1972]
- UDPglucuronate; Escherichia coli, Lilium longiflorum, Rattus norvegicus [Schiller 1973, Davies 1972, Molz 1971]
- UDPglucuronate (product feed-back inhibition competitive with UDPglucose); Homo sapiens, Glycine max [Grubb 1993, Stewart 1999]
- UDPxylose; Escherichia coli, Lilium longiflorum, Rattus norvegicus, Papiliotrema laurentii [Schiller 1973, Davies 1972, Sivaswami 1972, Molz 1971, Ankel 1966]
- Urea (strong inhibition); Granulibacter bethesdensis [Wei 2015]
- Uridine 5'-diphosphate chloroacetol (alkylates a thiol group of cysteine in the catalytic centre via being specifically bound instead of the substrate); Streptococcus pyogenes [Campbell 1997]
- Zn2+ (strong inhibition); Granulibacter bethesdensis [Wei 2015]
- Zn2+ (the presence of Zn2+ ions markedly stimulates catalytic activity); Akkermansia muciniphila [Wei 2017]

References:
[Jaenicke 1986] Jaenicke, R.; Rudolph, R.; Biochemistry 25, 7283-7287 (1986) Dissociation and in vitro reconstitution of bovine liver uridine diphosphoglucose dehydrogenase. The paired subunit nature of the enzyme
[Druzhinina 1975] Druzhinina, T.N.; Kusov, Y.Y.; Shibaev, V.N.; Kochetkov, N.K.; Biely, P.; Biochim. Biophys. Acta 381, 301-307 (1975) Uridine diphosphate 2-deoxyglucose. Chemical synthesis, enzymic oxidation and epimerization
[Schiller 1976] Schiller, J.G.; Lamy, F.; Frazier, R.; Feingold, D.S. UDP-glucose dehydrogenase from Escherichia coli. Purification and subunit structure (1976), Biochim. Biophys. Acta, 453, 418-425.
[Schiller 1973] Schiller, J.G.; Bowser, A.M.; Feingold, D.S. Partial purification and properties of UDPG dehydrogenase from Escherichia coli (1973), Biochim. Biophys. Acta, 293, 1-10.
[Davies 1972] Davies, M.D.; Dickinson, D.B. Properties of uridine diphosphoglucose dehydrogenase from pollen of Lilium longiflorum (1972), Arch. Biochem. Biophys., 152, 53-61.
[Sivaswami 1972] Sivaswami, A.; Kelkar, S.M.; Nadkarni, G.B. Uridine diphosphoglucose dehydrogenase from rat liver: purification and effect of pH on regulatory properties (1972), Biochim. Biophys. Acta, 276, 43-52.
[Molz 1971] Molz, R.J.; Danishefsky, I. Uridine diphosphate glucose dehydrogenase of rat tissue (1971), Biochim. Biophys. Acta, 250, 6-13.
[Ankel 1966] Ankel, H.; Ankel, E.; Feingold, D.S. Biosynthesis of uridine diphosphate D-xylose. 3. Uridine diphosphate D-glucose dehydrogenase of Cryptococcus laurentii (1966), Biochemistry, 5, 1864-1869.
[Goldberg 1963] Goldberg, N.D.; Dahl, J.L.; Parks, R.E.; J. Biol. Chem. 238, 3109-3114 (1963) pH dependence of the reactions with the 5-fluorouracil and 6-azauracil analogues of uridine diphosphate glucose
[Neufeld 1965] Neufeld, E.F.; Hall, C.W. Inhibition of the UDP-D-glucose dehydrogenase by UDP-D-xylose: a possible regulatory mechanism (1965), Biochem. Biophys. Res. Commun., 19, 456-461.
[Strominger 1957] Strominger, J.L.; Maxwell, E.S.; Axelrod, J.; Kalckar, H.M. Enzymatic formation of uridine diphosphoglucuronic acid (1957), J. Biol. Chem., 224, 79-90.
[Campbell 1997] Campbell, R.E.; Sala, R.F.; van de Rijn, I.; Tanner, M.E. Properties and kinetic analysis of UDP-glucose dehydrogenase from group A streptococci (1997), J. Biol. Chem., 272, 3416-3422.
[Robertson 1996] Robertson, D.; Smith, C; Bolwell, G.P. Inducible UDP-glucose dehydrogenase from french bean (Phaseolus vulgaris L.) locates to vascular tissue and has alcohol dehydrogenase activity (1996), Biochem. J., 313, 311-317.
[Reen 1993] Reen, R.K.; Jamwal, D.S.; Taneja, S.C.; Koul, J.L.; Dubey, R.K.; Wiebel, F.J.; Singh, J. Impairment of UDP-glucose dehydrogenase and glucuronidation activities in liver and small intestine of rat and guinea pig in vitro by piperine (1993), Biochem. Pharmacol., 46, 229-238.
[Grubb 1993] Grubb, M.F.; Kasofsky, J.; Strong, J.; Anderson, L.W.; Cysyk, R.L. Serum stimulation of UDP-glucose dehydrogenase activity in swiss 3T3 fibroblasts (1993), Biochem. Mol. Biol. Int., 30, 819-827.
[Sieberth 1995] Sieberth, V.; Rigg, G.P.; Roberts, I.S.; Jann, K. Expression and characterization of UDPGlc dehydrogenase (Kfid), which is encoded in the type-specific region 2 of the Escherichia coli K5 capsule genes (1995), J. Bacteriol., 177, 4562-4565.
[Hempel 1994] Hempel, J.; Perozich, J.; Romovacek, H.; Hinich, A.; Kuo, I.; Feingold, D.S. UDP-glucose dehydrogenase from bovine liver: primary structure and relationship to other dehydrogenases (1994), Protein Sci., 3, 1074-1080.
[Stewart 1999] Stewart, D.C.; Copeland, L. Kinetic properties of UDP-glucose dehydrogenase from soybean nodules (1999), Plant Sci., 147, 119-125.
[Turner 2002] Turner, W.; Botha, F.C. Purification and kinetic properties of UDP-glucose dehydrogenase from sugarcane (2002), Arch. Biochem. Biophys., 407, 209-216.
[Ge 2004] Ge, X.; Penney, L.C.; van de Rijn, I.; Tanner, M.E. Active site residues and mechanism of UDP-glucose dehydrogenase (2004), Eur. J. Biochem., 271, 14-22.
[Sommer 2004] Sommer, B.J.; Barycki, J.J.; Simpson, M.A. Characterization of human UDP-glucose dehydrogenase. CYS-276 is required for the second of two successive oxidations (2004), J. Biol. Chem., 279, 23590-23596.
[Huh 2004] Huh, J.W.; Yoon, H.Y.; Lee, H.J.; Choi, W.B.; Yang, S.J.; Cho, S.W. Importance of Gly-13 for the coenzyme binding of human UDP-glucose dehydrogenase (2004), J. Biol. Chem., 279, 37491-37498.
[Hinterberg 2002] Hinterberg, B.; Klos, C.; Tenhaken, R. Recombinant UDP-glucose dehydrogenase from soybean (2002), Plant Physiol. Biochem., 40, 1011-1017.
[Hwang 2002] Hwang, H.Y.; Horvitz, H.R. The Caenorhabditis elegans vulval morphogenesis gene sqv-4 encodes a UDP-glucose dehydrogenase that is temporally and spatially regulated (2002), Proc. Natl. Acad. Sci. USA, 99, 14224-14229.
[Bindschedler 2005] Bindschedler, L.V.; Wheatley, E.; Gay, E.; Cole, J.; Cottage, A.; Bolwell, G.P. Characterisation and expression of the pathway from UDP-glucose to UDP-xylose in differentiating tobacco tissue (2005), Plant Mol. Biol., 57, 285-301.
[Kaerkoenen 2005] Kaerkoenen, A.; Murigneux, A.; Martinant, J.P.; Pepey, E.; Tatout, C.; Dudley, B.J.; Fry, S.C. UDP-glucose dehydrogenases of maize: a role in cell wall pentose biosynthesis (2005), Biochem. J., 391, 409-415.
[Huh 2005a] Huh, J.W.; Lee, H.J.; Choi, M.M.; Yang, S.J.; Yoon, S.Y.; Kim, D.W.; Kim, S.Y.; Choi, S.Y.; Cho, S.W. Identification of a UDP-glucose-binding site of human UDP-glucose dehydrogenase by photoaffinity labeling and cassette mutagenesis (2005), Bioconjug. Chem., 16, 710-716.
[Huh 2005b] Huh, J.W.; Choi, M.M.; Yang, S.J.; Yoon, S.Y.; Choi, S.Y.; Cho, S.W. Inhibition of human UDP-glucose dehydrogenase expression using siRNA expression vector in breast cancer cells (2005), Biotechnol. Lett., 27, 1229-1232.
[Vigetti 2006] Vigetti, D.; Ori, M.; Viola, M.; Genasetti, A.; Karousou, E.; Rizzi, M.; Pallotti, F.; Nardi, I.; Hascall, V.C.; De Luca, G.; Passi, A. Molecular cloning and characterization of UDP-glucose dehydrogenase from the amphibian Xenopus laevis and its involvement in hyaluronan synthesis (2006), J. Biol. Chem., 281, 8254-8263.
[Kaerkoenen 2006] Kaerkoenen, A.; Fry, S.C. Novel characteristics of UDP-glucose dehydrogenase activities in maize: non-involvement of alcohol dehydrogenases in cell wall polysaccharide biosynthesis (2006), Planta, 223, 858-870.
[Granja 2007] Granja, A.T.; Popescu, A.; Marques, A.R.; Sa-Correia, I.; Fialho, A.M. Biochemical characterization and phylogenetic analysis of UDP-glucose dehydrogenase from the gellan gum producer Sphingomonas elodea ATCC 31461 (2007), Appl. Microbiol. Biotechnol., 76, 1319-1327.
[Easley 2007] Easley, K.E.; Sommer, B.J.; Boanca, G.; Barycki, J.J.; Simpson, M.A. Characterization of human UDP-glucose dehydrogenase reveals critical catalytic roles for lysine 220 and aspartate 280 (2007), Biochemistry, 46, 369-378.
[Huh 2007] Huh, J.W.; Yang, S.J.; Hwang, E.Y.; Choi, M.M.; Lee, H.J.; Kim, E.A.; Choi, S.Y.; Choi, J.; Hong, H.N.; Cho, S.W. Alteration of the quaternary structure of human UDP-glucose dehydrogenase by a double mutation (2007), J. Biochem. Mol. Biol., 40, 690-696.
[Hung 2007] Hung, R.J.; Chien, H.S.; Lin, R.Z.; Lin, C.T.; Vatsyayan, J.; Peng, H.L.; Chang, H.Y. Comparative analysis of two UDP-glucose dehydrogenases in Pseudomonas aeruginosa PAO1 (2007), J. Biol. Chem., 282, 17738-17748.
[Klinghammer 2007] Klinghammer, M.; Tenhaken, R. Genome-wide analysis of the UDP-glucose dehydrogenase gene family in Arabidopsis, a key enzyme for matrix polysaccharides in cell walls (2007), J. Exp. Bot., 58, 3609-3621.
[Maneix 2008] Maneix, L.; Beauchef, G.; Servent, A.; Wegrowski, Y.; Maquart, F.X.; Boujrad, N.; Flouriot, G.; Pujol, J.P.; Boumediene, K.; Galera, P.; Moslemi, S. 17Beta-oestradiol up-regulates the expression of a functional UDP-glucose dehydrogenase in articular chondrocytes: comparison with effects of cytokines and growth factors (2008), Rheumatology, 47, 281-288.
[Hwang 2008] Hwang, E.Y.; Huh, J.W.; Choi, M.M.; Choi, S.Y.; Hong, H.N.; Cho, S.W. Inhibitory effects of gallic acid and quercetin on UDP-glucose dehydrogenase activity (2008), FEBS Lett., 582, 3793-3797.
[Ariyakumar 2009] Ariyakumar, D.S.; Nishiguchi, M.K. Characterization of two host-specific genes, mannose-sensitive hemagglutinin (mshA) and uridyl phosphate dehydrogenase (UDPDH) that are involved in the Vibrio fischeri-Euprymna tasmanica mutualism (2009), FEMS Microbiol. Lett., 299, 65-73.
[Sheng 2009] Sheng, J.Z.; Ling, P.X.; Zhu, X.Q.; Guo, X.P.; Zhang, T.M.; He, Y.L.; Wang, F.S. Use of induction promoters to regulate hyaluronan synthase and UDP-glucose-6-dehydrogenase of Streptococcus zooepidemicus expression in Lactococcus lactis: a case study of the regulation mechanism of hyaluronic acid polymer (2009), J. Appl. Microbiol., 107, 136-144.
[Loutet 2009] Loutet, S.A.; Bartholdson, S.J.; Govan, J.R.; Campopiano, D.J.; Valvano, M.A. Contributions of two UDP-glucose dehydrogenases to viability and polymyxin B resistance of Burkholderia cenocepacia (2009), Microbiology, 155, 2029-2039.
[Rocha 2010] Rocha, J.; Popescu, A.O.; Sa-Correia, I.; Fialho, A.M.; Frazao, C. Cloning, expression, purification, crystallization and preliminary crystallographic studies of BceC, a UDP-glucose dehydrogenase from Burkholderia cepacia IST408 (2010), Acta Crystallogr. Sect. F, 66, 269-271.
[Jiang 2010] Jiang, S.S.; Lin, T.Y.; Wang, W.B.; Liu, M.C.; Hsueh, P.R.; Liaw, S.J. Characterization of UDP-glucose dehydrogenase and UDP-glucose pyrophosphorylase mutants of Proteus mirabilis: defectiveness in polymyxin B resistance, swarming, and virulence (2010), Antimicrob. Agents Chemother., 54, 2000-2009.
[Wei 2009] Wei, Q.; Galbenus, R.; Raza, A.; Cerny, R.L.; Simpson, M.A.; Cancer Res. 69, 2332-2339 (2009) Androgen-stimulated UDP-glucose dehydrogenase expression limits prostate androgen availability without impacting hyaluronan levels
[Satomura 2011] Satomura, T.; Kusumi, K.; Ohshima, T.; Sakuraba, H. Identification and characterization of UDP-glucose dehydrogenase from the hyperthermophilic archaon, Pyrobaculum islandicum (2011), Biosci. Biotechnol. Biochem., 75, 2049-2051.
[Sennett 2011] Sennett, N.C.; Kadirvelraj, R.; Wood, Z.A. Conformational flexibility in the allosteric regulation of human UDP-alpha-D-glucose 6-dehydrogenase (2011), Biochemistry, 50, 9651-9663.
[Sennett 2012] Sennett, N.C.; Kadirvelraj, R.; Wood, Z.A. Cofactor binding triggers a molecular switch to allosterically activate human UDP-alpha-D-glucose 6-dehydrogenase (2012), Biochemistry, 51, 9364-9374.
[Kadirvelraj 2013] Kadirvelraj, R.; Sennett, N.C.; Custer, G.S.; Phillips, R.S.; Wood, Z.A. Hysteresis and negative cooperativity in human UDP-glucose dehydrogenase (2013), Biochemistry, 52, 1456-1465.
[Rocha 2011] Rocha, J.; Popescu, A.O.; Borges, P.; Mil-Homens, D.; Moreira, L.M.; Sa-Correia, I.; Fialho, A.M.; Frazao, C. Structure of Burkholderia cepacia UDP-glucose dehydrogenase (UGD) BceC and role of Tyr10 in final hydrolysis of UGD thioester intermediate (2011), J. Bacteriol., 193, 3978-3987.
[Cole 2012] Cole, J.N.; Aziz, R.K.; Kuipers, K.; Timmer, A.M.; Nizet, V.; van Sorge, N.M. A conserved UDP-glucose dehydrogenase encoded outside the hasABC operon contributes to capsule biogenesis in group A Streptococcus (2012), J. Bacteriol., 194, 6154-6161.
[Egger 2012] Egger, S.; Chaikuad, A.; Klimacek, M.; Kavanagh, K.L.; Oppermann, U.; Nidetzky, B. Structural and kinetic evidence that catalytic reaction of human UDP-glucose 6-dehydrogenase involves covalent thiohemiacetal and thioester enzyme intermediates (2012), J. Biol. Chem., 287, 2119-2129.
[Banerjee 2011] Banerjee, N.; Bhattacharyya, D. UDP-glucose dehydrogenase from Capra hircus liver: Purification, partial characterization and evaluation as a coupling enzyme in UDP-galactose 4-epimerase assay (2011), J. Mol. Catal. B, 68, 37-43.
[Zhou 2011] Zhou, T.; Song, Y.; Feng, M.; Tan, R. Cloning, expression and biochemical characterization of UDP-glucose 6-dehydrogenase, a key enzyme in the biosynthesis of an anti-tumor polysaccharide from the marine fungus Phoma herbarum YS4108 (2011), Process Biochem., 46, 2263-2268.
[Yurist-Doutsch 2010] Yurist-Doutsch, S.; Magidovich, H.; Ventura, V.V.; Hitchen, P.G.; Dell, A.; Eichler, J. N-glycosylation in Archaea: on the coordinated actions of Haloferax volcanii AglF and AglM (2010), Mol. Microbiol., 75, 1047-1058.
[Wu 2015] Wu, M.; Huang, H.; Li, G.; Zhou, J.; Ma, T. Biochemical characterization and functional analysis of Udp-glucose dehydrogenase, in the synthesis of biopolymer Ss from Sphingomonas sanxanigenens NX02 (2015), Appl. Biochem. Microbiol., 51, 27-33.
[Barbas 2013] Barbas, A.; Popescu, A.; Frazao, C.; Arraiano, C.; Fialho, A. Rossmann-fold motifs can confer multiple functions to metabolic enzymes: RNA binding and ribonuclease activity of a UDP-glucose dehydrogenase (2013), Biochem. Biophys. Res. Commun., 430, 218-224.
[Li 2017] Li, N.; Chen, L.; Li, X.; Li, Q.; Zhang, W.; Takechi, K.; Takano, H.; Lin, X. Overexpression of UDP-glucose dehydrogenase from Larix gmelinii enhances growth and cold tolerance in transgenic Arabidopsis thaliana (2017), Biol. Plant., 61, 95-105.
[Mainprize 2013] Mainprize, I.L.; Bean, J.D.; Bouwman, C.; Kimber, M.S.; Whitfield, C.; J. Biol. Chem. 288, 23064-23074 (2013) The UDP-glucose dehydrogenase of Escherichia coli K-12 displays substrate inhibition by NAD that is relieved by nucleotide triphosphates
[Hyde 2013] Hyde, A.S.; Thelen, A.M.; Barycki, J.J.; Simpson, M.A. UDP-glucose dehydrogenase activity and optimal downstream cellular function require dynamic reorganization at the dimer-dimer subunit interfaces (2013), J. Biol. Chem., 288, 35049-35057.
[Kandiba 2016] Kandiba, L.; Eichler, J. AglM and VNG1048G, two haloarchaeal UDP-glucose dehydrogenases, show different salt-related behaviors (2016), Life, 6, pii: E31.
[Wei 2015] Wei, S.; Kulinich, A.; Duan, X.C.; Liu, L.; Voglmeir, J. Discovery and biochemical characterization of UDP-glucose dehydrogenase from Granulibacter bethesdensis (2015), Protein Pept. Lett., 22, 628-634.
[Beattie 2019] Beattie, N.R.; Keul, N.D.; Hicks Sirmans, T.N.; McDonald, W.E.; Talmadge, T.M.; Taujale, R.; Kannan, N.; Wood, Z.A. Conservation of atypical allostery in C. elegans UDP-glucose dehydrogenase (2019), ACS omega, 4, 16318-16329 .
[Beattie 2017] Beattie, N.; Keul, N.; Sidlo, A.; Wood, Z. Allostery and hysteresis are coupled in human UDP-glucose dehydrogenase (2017), Biochemistry, 56, 202-211 .
[Beattie 2018] Beattie, N.R.; Pioso, B.J.; Sidlo, A.M.; Keul, N.D.; Wood, Z.A. Hysteresis and allostery in human UDP-glucose dehydrogenase require a flexible protein core (2018), Biochemistry, 57, 6848-6859 .
[Riegert 2021] Riegert, A.; Raushel, F. Functional and structural characterization of the UDP-glucose dehydrogenase involved in capsular polysaccharide biosynthesis from Campylobacter jejuni (2021), Biochemistry, 60, 725-734 .
[Scoglio 2016] Scoglio, S.; Lo Curcio, V.; Catalani, S.; Palma, F.; Battistelli, S.; Benedetti, S. Inhibitory effects of Aphanizomenon flos-aquae constituents on human UDP-glucose dehydrogenase activity (2016), J. Enzyme Inhib. Med. Chem., 31, 1492-1497 .
[Wei 2017] Wei, S.; Zhang, X.Y.; Sun, Y.; Conway, L.P.; Liu, L. Discovery and biochemical characterization of UDP-Glucose dehydrogenase from Akkermansia muciniphila (2017), Protein Pept. Lett., 24, 735-741 .